Reaction: trans-2,3-Dehydroacyl-CoA (MNXM728528) + H2O (WATER) = (3R)-3-Hydroxyacyl-CoA (MNXM731621)
Not balanced or not checked.

The same reaction in each source database:
- KEGG: (3R)-3-Hydroxyacyl-CoA <=> trans-2,3-Dehydroacyl-CoA + H2O

Names: (3R)-3-hydroxyacyl-CoA hydro-lyase; enoyl-CoA hydratase 2
EC numbers: 4.2.1.119 (enoyl-CoA hydratase 2)
Source identifiers: KEGG R09698
MetaNetX MNXR150602
